pigu (ZFIN:ZDB-GENE-100629-1)
Organism: Danio rerio
Type: Gene Ontology causal activity model

Annotated activities:
- pigu acts causally upstream of or within detection of mechanical stimulus involved in sensory perception of touch [PMID 20392743]
- pigu acts causally upstream of or within protein localization to cell surface [PMID 20392743]